Circadian clock system

Organism: multiple species (generic pathway)
Source: PANTHER Pathway P00015

This is the current model of the molecular circadian pacemaker. In mammals, the core circadian pacemaker is found in the neurons of the
suprachiasmatic nucleus. This pacemaker can synchronize peripheral clocks
located throughout the animal to the rhythm of the core pacemaker.
Note that the fluctuation of both protein and mRNA levels of many components
of the clock are important for normal periodicity. There are important
threshhold levels which proteins and mRNAs much reach before the
next step of the pathway can proceed. This gives the pacemaker the ability
to "free run" in the absence of external cues with a period of
approximately 24 hours.
Medline=12198538
Medline=12446131
Medline=12724733
PMID: 12198538
PMID: 12446131
PMID: 12724733

Steps (the source gives no order; links and order are inferred where one step's product is used by another), forming a cycle whose starting point here is arbitrary:

Reaction 1: Dissociation
Inputs: Complex (Per/Casein kinase I)
Outputs: Per {active} + Casein kinase I
Where:
  Complex (Per/Casein kinase I) = complex of Casein kinase I, Per {active}
  Casein kinase I: family of Homo sapiens CSNK1E, CSNK1D; Bos taurus CSNK1D; Canis lupus familiaris CSNK1D; Danio rerio csnk1da, csnk1db; Drosophila melanogaster dco; Gallus gallus CSNK1D; Mus musculus Csnk1d, Csnk1e; Ornithorhynchus anatinus CSNK1D; Pan troglodytes CSNK1D, CSNK1E; Rattus norvegicus Csnk1d, Csnk1e; Xenopus tropicalis csnk1d
  Per: family of Homo sapiens PER2, PER1, PER3; Bos taurus PER1; Canis lupus familiaris PER1; Danio rerio per2, per1b, A0A8M1PBM5; Drosophila melanogaster per; Gallus gallus PER3, PER2; Macaca mulatta VAMP2, PER3, PER2; Mus musculus Per1, Per2, Per3; Pan troglodytes PER3, PER1; Rattus norvegicus Per2, Per1, Per3
Next: step 23, step 2, step 21

Reaction 2: State transition
Inputs: Complex (Casein kinase I/Per) + ATP
Outputs: Complex (Per/Casein kinase I) + ADP
Catalyst: Casein kinase I
Where:
  Complex (Casein kinase I/Per) = complex of Per {active}, Casein kinase I
Next: step 1, step 3

Reaction 3: Heterodimer association
Inputs: Complex (Per/Casein kinase I) + Cry
Outputs: Complex (Per/Cry/ Casein kinase I)
Where:
  Cry: family of Homo sapiens CRY2, CRY1; Arabidopsis thaliana CRY2, CRY1, PHR2; Bos taurus CRY2, CRY1; Canis lupus familiaris CRY1, CRY2; Danio rerio cry1a, cry1b, cry5, cry3a; Drosophila melanogaster cry; Gallus gallus CRY1, CRY2; Macaca mulatta CRY1, CRY2; Monodelphis domestica A0A5F8HHG5; Mus musculus Cry1, Cry2; Ornithorhynchus anatinus CRY2; Oryza sativa Japonica Group Os02g0573200; Pan troglodytes CRY2, CRY1; Rattus norvegicus Cry1, Cry2; Xenopus tropicalis cry1
  Complex (Per/Cry/ Casein kinase I) = complex of Casein kinase I, Per, Cry
Next: step 4

Reaction 4: Transport
Inputs: Complex (Per/Cry/ Casein kinase I)
Outputs: Complex (Per/Cry/ Casein kinase I) [nucleus]
Next: step 5, step 22

Reaction 5: Transcription
Product: rev-erb (RNA)
Template: rev-erb (DNA)
Takes place in: nucleus
Positive regulators: Complex (BMAL1/Clock) {active}
Negative regulators: Complex (Per/Cry/ Casein kinase I)
Where:
  Complex (BMAL1/Clock) {active} = complex of BMAL1, Clock
  BMAL1: family of Homo sapiens BMAL1; Bos taurus BMAL1; Canis lupus familiaris ARNTL; Danio rerio bmal1a; Drosophila melanogaster cyc; Gallus gallus BMAL1; Macaca mulatta ARNTL; Mus musculus Bmal1; Pan troglodytes ARNTL; Rattus norvegicus Bmal1
  Clock: family of Homo sapiens CLOCK; Bos taurus CLOCK; Canis lupus familiaris CLOCK; Danio rerio clocka, clockb; Gallus gallus CLOCK; Macaca mulatta CLOCK; Monodelphis domestica CLOCK; Mus musculus Clock; Pan troglodytes CLOCK; Rattus norvegicus Clock
Next: step 6

Reaction 6: Transport
Inputs: rev-erb (RNA) [nucleus]
Outputs: rev-erb (RNA)
Next: step 7

Reaction 7: Translation
Product: Rev-erb
Template: rev-erb (RNA)
Next: step 8

Reaction 8: Transport
Inputs: Rev-erb
Outputs: Rev-erb [nucleus]
Next: step 9, step 12

Reaction 9: Transcription
Product: cry (RNA)
Template: cry (DNA)
Takes place in: nucleus
Positive regulators: Complex (BMAL1/Clock) {active}
Negative regulators: Rev-erb
Where:
  cry (DNA): genes of PANTHER subfamilies PTHR11455:SF15, PTHR11455:SF16, PTHR11455:SF17
Next: step 10

Reaction 10: Transport
Inputs: cry (RNA) [nucleus]
Outputs: cry (RNA)
Next: step 11

Reaction 11: Translation
Product: Cry
Template: cry (RNA)
Next: step 3

Reaction 12: Transcription
Product: bmal1 (RNA)
Template: bmal1 (DNA)
Takes place in: nucleus
Positive regulators: Complex (BMAL1/Clock) {active}
Negative regulators: Rev-erb
Where:
  bmal1 (DNA): genes of PANTHER subfamilies PTHR23042:SF52, PTHR23042:SF99
Next: step 13

Reaction 13: Transport
Inputs: bmal1 (RNA) [nucleus]
Outputs: bmal1 (RNA)
Next: step 14

Reaction 14: Translation
Product: BMAL1
Template: bmal1 (RNA)
Next: step 15

Reaction 15: Transport
Inputs: BMAL1
Outputs: BMAL1 [nucleus]
Next: step 16

Reaction 16: Heterodimer association
Inputs: Clock + BMAL1
Outputs: Complex (BMAL1/Clock) {active}
Takes place in: nucleus
Next: step 5, step 17, step 22, step 9, step 12

Reaction 17: Transcription
Product: per (RNA)
Template: per (DNA)
Takes place in: nucleus
Positive regulators: Complex (BMAL1/Clock) {active}
Where:
  per (DNA): genes of PANTHER subfamilies PTHR11269:SF13, PTHR11269:SF16, PTHR11269:SF8, PTHR11269:SF9, PTHR45701:SF5
Next: step 18

Reaction 18: Transport
Inputs: per (RNA) [nucleus]
Outputs: per (RNA)
Next: step 19

Reaction 19: Translation
Product: Per
Template: per (RNA)
Next: step 20

Reaction 20: State transition
Inputs: Per
Outputs: Per {active}
Next: step 21

Reaction 21: Heterodimer association
Inputs: Per {active} + Casein kinase I
Outputs: Complex (Casein kinase I/Per)
Next: step 2

Reaction 22: State transition
Inputs: Complex (BMAL1/Clock) {active}
Outputs: Complex (BMAL1/Clock)
Takes place in: nucleus
Positive regulators: Complex (Per/Cry/ Casein kinase I)
Where:
  Complex (BMAL1/Clock) = complex of Clock, BMAL1

Reaction 23: State transition
Inputs: Per {active}
Outputs: (degraded)

Genes (12): BMAL1, CLOCK, CRY1, CRY2, CSNK1D, CSNK1E, PER1, PER2, PER3, bmal1, cry, per